A lipid-related gene of Caenorhabditis elegans (LIPID MAPS Proteome Database).

Catalytic Activity: Palmitoyl-CoA + [protein]-L-cysteine = [protein]-S-palmitoyl-L-cysteine + CoA.
Similarity: Belongs to the DHHC palmitoyltransferase family.
Similarity: Contains 1 DHHC-type zinc finger.
Similarity: Contains DHHC-type zinc finger.
GO function: protein-cysteine S-palmitoyltransferase activity (IEA); zinc ion binding (IEA)
GO component: integral component of membrane (IEA)
Domains: Zinc finger, DHHC-type, palmitoyltransferase

Name of this entry: dhhc-2, Protein DHHC-2 (Caenorhabditis elegans).